EMILIN1 (elastin microfibril interfacer 1)
Signalling relations curated in SPIKE. Organism: Homo sapiens.

Interacts with: EMILIN1 (Y2H) [PMID 10821830]; EMILIN1 (Y2H) [PMID 10821830]; NMI (IP) [PMID 16189514]; MTMR9 (IP) [PMID 16189514]; ITGB1 [PMID 12456677]